cis-octadec-9-enoyl-acp (cpd16636) in ModelSEED biochemistry

Formed in:
- NADH + trans,cis-octadec-2,9-enoyl-acp <=> NAD + cis-octadec-9-enoyl-acp (rxn12324)
Consumed in:
- H2O + cis-octadec-9-enoyl-acp <=> Oleate + ACP (rxn12328)
- 0.62 Dodecanoyl-ACP + 0.18 hexadecanoyl-acp + 0.1 octadenoyl-acp + 0.1 cis-octadec-9-enoyl-acp <=> generic acyl-acp for lipopolysaccharides (rxn12331)
- 0.1 hexadecanoyl-acp + 0.2 cis-hexadec-7-enoyl-acp + 0.1 octadenoyl-acp + 0.6 cis-octadec-9-enoyl-acp <=> generic acyl-acp for phospholipids (rxn12338)
- 0.022 Myristoyl-ACP + 0.717 hexadecanoyl-acp + 0.052 cis-hexadec-7-enoyl-acp + 0.06 octadenoyl-acp + 0.149 cis-octadec-9-enoyl-acp <=> generic acyl-acp for triacylglycerols (rxn12342)